Pathway figure: Activated EGL-15 FGF receptor promotes protein degradation in muscles of Caenorhabditis elegans
Paper: Activated EGL-15 FGF receptor promotes protein degradation in muscles of Caenorhabditis elegans. Nathaniel J. Szewczyk, et al. EMBO J. 2003 Oct 1;22(19):5058-5067. PMC204456, F5
Possible Homo sapiens genes, matched automatically to the figure's text: HEG1, EGFR, CIRSR, GRB2

Caption: Fig. 5. Proposed pathway by which FGFR signals protein degradation in muscle. Signaling from LET-23 EGFR to Ras via Grb2 and Sos occurs in vulval precursor cells of the hypodermis (; ) but not in muscle ().
